Biosynthesis of PE (via PS)
===========================

LIPID MAPS lipid pathway, Mus musculus gene symbols.

Start: LPA [1-acyl-sn-glycero-3-phosphate], LMGP10050000, formed by Gpam
1. LPA => PA [1,2-diacyl-sn-glycero-3-phosphate], LMGP10010000; enzyme: Agpat4, Agpat6
2. PA => 1,2-DG [1,2-diacyl-sn-glycerol], LMGL02010000; enzyme: Ppap2a
3. 1,2-DG => PC [1,2-diacyl-sn-glycero-3-phosphocholine], LMGP01010000; enzyme: Chpt1
4. PC => PS [1,2-diacyl-sn-glycero-3-phosphoserine], LMGP03010000; enzyme: Ptdss1
5. PS => PE [1,2-diacyl-sn-glycero-3-phosphoethanolamine], LMGP02010000; enzyme: Pisd